UMP biosynthesis via de novo pathway in Yersinia pestis bv. Antiqua (strain Angola)

Class: Pyrimidine metabolism

Sub-pathway: (S)-dihydroorotate from bicarbonate
Step 2 of 3: Aspartate carbamoyltransferase catalytic subunit, gene pyrB (YpAngola_A1158), UniProt A9R1U2, EC 2.1.3.2
  carbamoyl phosphate + L-aspartate = N-carbamoyl-L-aspartate + phosphate + H(+) [RHEA:20013]
  Function: Catalyzes the condensation of carbamoyl phosphate and aspartate to form carbamoyl aspartate and inorganic phosphate, the committed step in the de novo pyrimidine nucleotide biosynthesis pathway.
  Evidence for the pathway: by sequence model
Step 3 of 3: Dihydroorotase, gene pyrC (YpAngola_A0402), UniProt A9R7Y6, EC 3.5.2.3
  (S)-dihydroorotate + H2O = N-carbamoyl-L-aspartate + H(+) [RHEA:24296]
  Cofactors: Zn(2+)
  Evidence for the pathway: by sequence model

Sub-pathway: orotate from (S)-dihydroorotate (quinone route)
Step 1 of 1: Dihydroorotate dehydrogenase (quinone), gene pyrD (YpAngola_A1984), UniProt A9R7L2, EC 1.3.5.2
  (S)-dihydroorotate + a quinone = orotate + a quinol [RHEA:30187]
  Cofactors: FMN
  Location: Cell membrane; Peripheral membrane protein
  Function: Catalyzes the conversion of dihydroorotate to orotate with quinone as electron acceptor.
  Evidence for the pathway: by sequence model

Sub-pathway: UMP from orotate
Step 1 of 2: Orotate phosphoribosyltransferase, gene pyrE (YpAngola_A0051), UniProt A9R670, EC 2.4.2.10
  orotidine 5'-phosphate + diphosphate = orotate + 5-phospho-alpha-D-ribose 1-diphosphate [RHEA:10380]
  Cofactors: Mg(2+)
  Function: Catalyzes the transfer of a ribosyl phosphate group from 5-phosphoribose 1-diphosphate to orotate, leading to the formation of orotidine monophosphate (OMP).
  Evidence for the pathway: by sequence model
Step 2 of 2: Orotidine 5'-phosphate decarboxylase, gene pyrF (YpAngola_A2236), UniProt A9R8T1, EC 4.1.1.23
  orotidine 5'-phosphate + H(+) = UMP + CO2 [RHEA:11596]
  Function: Catalyzes the decarboxylation of orotidine 5'-monophosphate (OMP) to uridine 5'-monophosphate (UMP).
  Evidence for the pathway: by sequence model
